ARHGEF16 (Homo sapiens): relations recorded in Comparative Toxicogenomics Database
Pathway Commons computed the links between genes from records about chemicals. Many just mean that two genes share a chemical or a treatment in the cited papers.

ARHGEF16 has its expression controlled by PPARA [PMID 19710929]; TGFB1 [PMID 30165855].
ARHGEF16 is affected by 17beta-estradiol [PMID 30165855]; 5-aza-2'-deoxycytidine [PMID 18803327]; CGP 52608 [PMID 28238834]; FR900359 [PMID 37730182]; Resveratrol [PMID 23557933]; acrolein [PMID 32699268]; all-trans-retinoic acid [PMID 23724009]; alpha-pinene [PMID 32699268]; benzo[a]pyrene [PMID 27901495, 32717239]; bisphenol A [PMID 30951980, 31601247, 34585602, 36232920]; butan-1-ol [PMID 29432896]; caffeine [PMID 35688186]; calcitriol [PMID 16002434, 26485663]; cisplatin [PMID 27392435]; copper(II) sulfate [PMID 19549813]; coumarin [PMID 35688186]; diazinon [PMID 22964155]; ethanol [PMID 29432896]; fonofos [PMID 22847954]; isobutanol [PMID 29432896]; ivermectin [PMID 32959892]; kojic acid [PMID 16595896]; ozone [PMID 32699268]; paracetamol [PMID 29067470]; parathion [PMID 22847954].
ARHGEF16 is affected by pentanal [PMID 26079696]; pirinixic acid [PMID 19710929]; quercetin [PMID 35688186]; sodium arsenite [PMID 30528433]; terbufos [PMID 22847954]; trichostatin A [PMID 18803327]; urethane [PMID 28818685]; valproic acid [PMID 29154799]; volatile organic compound [PMID 32699268].
ARHGEF16 is in a complex with RORA.